Pathway figure: RLR signaling pathway showing RIG-I bound to ligand RNA and signaling downstream to IRF-3 and NF-kB to induce IFNA/B production from a virus-infected cell
Paper: Recognition of viruses by cytoplasmic sensors. Courtney Wilkins, et al. Curr Opin Immunol. ;22(1):41-47. PMC3172156, F2
Automatic matches of the figure's words to Homo sapiens gene names (unchecked): JAK1, TRAF3, IRF3

Caption: The RLR signaling pathway showing RIG-I bound to ligand RNA and signaling downstream to IRF-3 and NF-kB to induce IFN-α/β production from a virus-infected cell. IFN-α/β is then shown signaling through the IFN-α/β receptor and the Jak-STAT pathway to drive ISG expression and an innate immune response. Details are described in the text.
